Klc2 (kinesin light chain 2)
Mus musculus, PhosphoSitePlus regulatory sites

Protein type: Microtubule-binding; Motor
UniProt: O88448

Modified sites with a known effect (1):
- S575 phosphorylation: SRMKRASsLNFLNKS | function: molecular association, regulation | protein binding: 14-3-3 eta (induced) | PMID 11969417
